MNXR120614: reaction in the MetaNetX namespace

Reaction: 7,8-dihydroxy-3,4,15-triacetoxyscirpenol + 2 an oxidized flavin + 2 H2O = 3,4,15-triacetoxyscirpenol + 2 a reduced flavin + 2 O2
Not balanced or not checked.
EC numbers: 1.14.14

The same reaction in each source database:
- MetaCyc RXN-17049: 3,4,15-triacetoxyscirpenol + 2 a reduced [NADPH-hemoprotein reductase] + 2 dioxygen => 7,8-dihydroxy-3,4,15-triacetoxyscirpenol + 2 an oxidized [NADPH-hemoprotein reductase] + 2 H2O
